Pathway figure: FOXO1: a pivotal pioneer factor in oral squamous cell carcinoma
Paper: FOXO1: a pivotal pioneer factor in oral squamous cell carcinoma. Viji Remadevi, et al. Am J Cancer Res. 2021;11(10):4700-4710. PMC8569351, F2
Text mining of the figure suggests these Homo sapiens genes: FOXO1, MST1, PRMT6, MDM2, ATG14, COP1, SIRT1, SGK1

Caption: Regulation of FOXO1 in OSCC. (a) FOXO1 regulation by PI3K/Akt/ERK pathway. Insulin mediated FOXO1 degradation. (b) JNK/Mst1 mediated FOXO1 export from cytoplasm to nucleus. (c) miR-196a mediated FOXO1 regulation (d) Insulin signaling regulates FOXO1 via COP1 (e) Akt/SGK1 mediated FOXO1 nuclear exclusion. (f) Autophagy induction via FOXO1 regulation by PRMT6. (g) p300/CBP mediated FOXO1 transcription PMRT6 methylation of FOXO1 triggers the activation of beclin and Atg14 genes.
